Gluconeogenesis in Leptospira biflexa serovar Patoc (strain Patoc 1 / Ames)

Class: Carbohydrate biosynthesis

Member: Fructose-1,6-bisphosphatase class 1, gene fbp (LBF_1510), UniProt B0SHG0, EC 3.1.3.11
  beta-D-fructose 1,6-bisphosphate + H2O = beta-D-fructose 6-phosphate + phosphate [RHEA:11064]
  Cofactors: Mg(2+)
  Location: Cytoplasm
  Evidence for the pathway: by sequence model
Member: Phosphoenolpyruvate carboxykinase (ATP), gene pckA (LBF_2886), UniProt B0SFJ3, EC 4.1.1.49
  oxaloacetate + ATP = phosphoenolpyruvate + ADP + CO2 [RHEA:18617]
  Cofactors: Mn(2+)
  Location: Cytoplasm
  Evidence for the pathway: by sequence model
Member: Glucose-6-phosphate isomerase, gene pgi (LBF_0074), UniProt B0S9I4, EC 5.3.1.9
  alpha-D-glucose 6-phosphate = beta-D-fructose 6-phosphate [RHEA:11816]
  Location: Cytoplasm
  Evidence for the pathway: by sequence model
Member: Triosephosphate isomerase, gene tpiA (LBF_2028), UniProt B0SB22, EC 5.3.1.1
  D-glyceraldehyde 3-phosphate = dihydroxyacetone phosphate [RHEA:18585]
  Location: Cytoplasm
  Evidence for the pathway: by sequence model
